# Thiosulfate + Menaquinol <=> Sulfite + Hydrogen sulfide + Menaquinone
KEGG reaction R10149

Equation:
Thiosulfate + Menaquinol <=> Sulfite + Hydrogen sulfide + Menaquinone

Compounds:
* Sulfite (C00094, H2SO3)
* Hydrogen sulfide (C00283, H2S)
* Thiosulfate (C00320, HS2O3)
* Menaquinone (C00828, C16H16O2(C5H8)n)
* Menaquinol (C05819, C16H18O2(C5H8)n)

Substrate-product pairs:
* Menaquinone / Menaquinol (RC00819)
* Hydrogen sulfide / Thiosulfate (RC02823)

Pathways:
* Sulfur metabolism (map00920)
* Metabolic pathways (map01100)
* Microbial metabolism in diverse environments (map01120)

Enzymes:
* thiosulfate reductase (quinone) (EC 1.8.5.5)

Orthologs:
* thiosulfate reductase / polysulfide reductase chain A (phsA, psrA, K08352)
* thiosulfate reductase electron transport protein (phsB, K08353)
* thiosulfate reductase cytochrome b subunit (phsC, K08354): E. coli ydhU

Comment:
* thiosulfate reductase
